Candidate Homo sapiens genes, from OCR of the figure and alias matching: LAMA4, LAMA3, ITGA3, SRC, LAMC2, LAMC3, COL27A1, LAMB2, PTK2, COL5A3, LAMB3, COL5A2

Caption: MET activates the PTK2 signaling pathway from DN analysis results using BRCA. On the left is the DN estimated from the full dataset not adjusted by TP, and on the right shows the estimated DN from the full dataset adjusted by TP.
Paper: The Analysis of Gene Expression Data Incorporating Tumor Purity Information. Seungjun Ahn, et al. Front Genet. 2021;12:642759. PMC8419469, F5
Pathway figure: Analysis of Gene Expression Data Incorporating Tumor Purity Information
